Reaction: NAD+ + 1,2,3-Octanetriol <-> Unknown + NADH + H+ (SABIO-RK)

Ovis aries: L-iditol 2-dehydrogenase (EC 1.1.1.14), SORD (P07846). Source: Substrate specificity of sheep liver sorbitol dehydrogenase (PMID 9461546).
  NAD+ + 1,2,3-Octanetriol => H+ + Unknown + NADH; tissue liver; pH 7.4, 23.5 °C; Km(1,2,3-Octanetriol) 0.0049 M, kcat/Km(1,2,3-Octanetriol) 3.47e+05 M^-1 s^-1, kcat 1.7 s^-1, concentration(1,2,3-Octanetriol) 0.001 to 0.025 M, concentration(NAD+) 0.001 M
  1,2,3-Octanetriol + NAD+ => Unknown + NADH + H+; tissue liver; pH 9.9, 23.5 °C; Km(1,2,3-Octanetriol) 0.0016 M, kcat 4.3 s^-1, kcat/Km(1,2,3-Octanetriol) 2.688e+06 M^-1 s^-1, concentration(1,2,3-Octanetriol) 0.0003 to 0.008 M, concentration(NAD+) 0.001 M